Molybdopterin biosynthesis in Variovorax paradoxus (strain S110)

Class: Cofactor biosynthesis

Member: Cyclic pyranopterin monophosphate synthase, gene moaC (Vapar_5177), UniProt C5CRA3, EC 4.6.1.17
  (8S)-3',8-cyclo-7,8-dihydroguanosine 5'-triphosphate = cyclic pyranopterin phosphate + diphosphate [RHEA:49580]
  Function: Catalyzes the conversion of (8S)-3',8-cyclo-7,8-dihydroguanosine 5'-triphosphate to cyclic pyranopterin monophosphate (cPMP).
  Evidence for the pathway: by sequence model
